Compound: Pyrethric acid
KEGG compound C23148
Also called: (1R,3R)-Pyrethric acid

[Properties]
Formula: C11H16O4
Exact mass: 212.1049
Mol weight: 212.24

[Reactions]
Pyrethric acid <=> Pyrethroyl-CoA (R13658)
10-Carboxychrysanthemic acid <=> Pyrethric acid (R13659)

[Pathways]
alpha-Linolenic acid metabolism (map00592)
Biosynthesis of secondary metabolites (map01110)

[Cross-references]
PubChem: 528798998
